Reaction: phloretate:electron-transfer flavoprotein 2,3-oxidoreductase
KEGG reaction R12534

Equation:
Phloretate + Electron-transferring flavoprotein <=> 4-Coumarate + Reduced electron-transferring flavoprotein

Compounds:
4-Coumarate (C00811, C9H8O3)
Phloretate (C01744, C9H10O3)
Electron-transferring flavoprotein (C04253)
Reduced electron-transferring flavoprotein (C04570)

Substrate-product pairs:
4-Coumarate / Phloretate (RC00669)

Enzymes:
3-(aryl)acrylate reductase (EC 1.3.8.15)

Cross-references:
RHEA: 59995
